Reaction: tRNA containing 6-isopentenyladenosine + Sulfur donor + S-Adenosyl-L-methionine <=> 2-Thio-N6-dimethylallyladenine in tRNA + L-Methionine + 5'-Deoxyadenosine
KEGG reaction R10646

Equation:
tRNA containing 6-isopentenyladenosine + Sulfur donor + S-Adenosyl-L-methionine <=> 2-Thio-N6-dimethylallyladenine in tRNA + L-Methionine + 5'-Deoxyadenosine

Compounds:
- S-Adenosyl-L-methionine (C00019, C15H22N6O5S)
- L-Methionine (C00073, C5H11NO2S)
- tRNA containing 6-isopentenyladenosine (C04432, C15H22N5O7P(C5H8O6PR)n(C5H8O6PR)n)
- 5'-Deoxyadenosine (C05198, C10H13N5O3)
- Sulfur donor (C17023)
- 2-Thio-N6-dimethylallyladenine in tRNA (C20755, C15H22N5O7PS(C5H8O6PR)n(C5H8O6PR)n)

Substrate-product pairs:
- S-Adenosyl-L-methionine / L-Methionine (RC00021)
- tRNA containing 6-isopentenyladenosine / 2-Thio-N6-dimethylallyladenine in tRNA (RC03222)

Enzymes:
- tRNA-2-methylthio-N6-dimethylallyladenosine synthase (EC 2.8.4.3)

Orthologs:
- tRNA-2-methylthio-N6-dimethylallyladenosine synthase (CDK5RAP1, miaB, K06168): human CDK5RAP1; Arabidopsis AT4G36390; E. coli miaB

Cross-references:
- RHEA: 36342 37074
